Regulon: Fnr regulon
Organism: Bacillus cereus ATCC 14579
Source: RegPrecise 3
Regulator type: Transcription factor
Regulation mode: activator
Size: 2 genes in 2 operons
Method: comparative genomics reconstruction; positions are relative to the first gene's start codon
Biological process: Anaerobic metabolism
Effector: Oxygen
Regulator family: CRP
Regulator locus tag: BC2122
Regulog: Fnr - Bacillales

Regulated operons:
Operon fnr
  Site: TGTGACTTTTCTCACA at -192 (score 4.8)
  fnr (BC2122): Transcriptional regulator of anaerobic metabolism, FNR family
Operon adh
  Sites: TGTGAAACATTTCACA at -212 (score 5.3); TGTGAAAAATTTCACA at -127 (score 5.3)
  adh (BC4365): NAD-dependent aldehyde dehydrogenase domain and Fe-dependent alcohol dehydrogense domain
